Type: protein
Organism: Homo sapiens

Curated causal relations that act on it:
- serotonin (small molecule) up-regulates the activity of [this protein] by chemical activation.
  Evidence (PMID 25601315; Homo sapiens, neuron): Serotonin or 5-hydroxytryptamine (5-HT) remains one of the most widely studied chemical messengers. Serotonin produces a myriad of physiological effects in humans, mediated through 14 distinct receptor subtypes, of which 13 are G protein coupled receptors (GPCRs), and one ligand-gated cation channel

Regulated entity: HTR5A
Identifier: P47898
Protein name: 5-hydroxytryptamine receptor 5A